Organism: Homo sapiens
Source: TRRUST v2
Content: regulatory links found by sentence-based text mining and checked by hand

Activated targets (3):
- RET (ret proto-oncogene): PMID 20977903, 14523991
- MIA (MIA SH3 domain containing): PMID 12783851, 24608986
- COL11A2 (collagen type XI alpha 2 chain): PMID 12783851

Targets reported both ways (2):
- MITF (melanocyte inducing transcription factor): PMID 16921166, 16494873, 10938265, 19026785
- GJB1 (gap junction protein beta 1): PMID 15470753, 16494873, 21918739, 11734543

Targets, direction not stated (6):
- GJC2 (gap junction protein gamma 2): PMID 20695017
- NES (nestin): PMID 19845757
- MBP (myelin basic protein): PMID 11734543
- PMP22 (peripheral myelin protein 22): PMID 11734543
- EDNRB (endothelin receptor type B): PMID 16623715
- MPZ (myelin protein zero): PMID 21179557

Transcription factor: SOX10 (SRY-box transcription factor 10)
